# l-Menthol, cinnamon bark, gentian, zanthoxylum fruit, ginger and sodium bicarbonate
KEGG drug D08706
Also called: Biasan (TN)

[Properties]
  Component: l-Menthol, Cinnamon bark, Gentian, Zanthoxylum fruit, Ginger, Sodium bicarbonate

[Efficacy]
  Stomachic

[Cross-references]
  PubChem: 96025389
